Fnr regulon
Shewanella halifaxensis HAW-EB4, RegPrecise 3

Biological process: Anaerobic metabolism
Effector: Oxygen
Regulator family: CRP
Regulator locus tag: Shal_2205
Regulog: Fnr - Shewanellaceae
Regulator type: Transcription factor
Size: 96 genes in 36 operons
Method: comparative genomics reconstruction; positions are relative to the first gene's start codon

Regulated operons:
Operon ydhD
  Site: GTGAAGTGTATCAT at -150 (score 3.9)
  ydhD (Shal_2335): Glutaredoxin-related protein
Operon Sama_0549
  Site: TTGACTAAGATCAA at -75 (score 4)
  Sama_0549 (Shal_0680): Conserved hypothetical protein
Operon mtrD-mtrE-mtrF
  Site: TTTACCTAGATCAA at -363 (score 4.2)
  mtrD (Shal_2778): Periplasmic decaheme cytochrome c, MtrD
  mtrE (Shal_2779): Outer membrane protein, MtrE
  mtrF (Shal_2780): Decaheme cytochrome c, MtrF
Operon aer
  Site: TTGATAGCAATCAA at -78 (score 3.9)
  aer (Shal_2428): Aerotaxis sensor receptor protein
Operon cydA-cydB-ybgT
  Sites: TTGATTTGAATCAA at -336 (score 4.9); TTGATGGGGATCTA at -51 (score 4.4)
  cydA (Shal_1381): Cytochrome d ubiquinol oxidase, subunit I (EC 1.10.3.-)
  cydB (Shal_1382): Cytochrome d ubiquinol oxidase, subunit II (EC 1.10.3.-)
  ybgT (Shal_1383): Cyd operon protein YbgT
Operon ccoN-ccoO-ccoQ-ccoP-ccoH-ccoI-ccoS-ccoX-fnr
  Sites: TTGATCTAGATCAA at -217 (score 5.6); TTGATATAGCTCAA at -174 (score 4.9)
  ccoN (Shal_2197): Cytochrome c oxidase, cbb3-type, subunit CcoN (EC 1.9.3.1)
  ccoO (Shal_2198): Cytochrome c oxidase, cbb3-type, subunit CcoO (EC 1.9.3.1)
  ccoQ (Shal_2199): Cytochrome c oxidase, cbb3-type, subunit CcoQ (EC 1.9.3.1)
  ccoP (Shal_2200): Cytochrome c oxidase, cbb3-type, subunit CcoP (EC 1.9.3.1)
  ccoH (Shal_2201): Cytochrome c oxidase, cbb3-type, biogenesis protein CcoH
  ccoI (Shal_2202): Cytochrome c oxidase, maturation protein CcoI; Copper-translocating P-type ATPase (EC 3.6.3.4)
  ccoS (Shal_2203): Cytochrome c oxidase, maturation protein CcoS, involved in heme b insertion
  ccoX (Shal_2204): Cytochrome c oxidase, cbb3-type, predicted component
  fnr (Shal_2205): Anaerobic metabolism transcriptional regulator Fnr, Fnr family
Operon narK-narG-narH-narJ-narI
  Site: ATGATCTAGGTCAA at -184 (score 4.9)
  narK (Shal_0176): Nitrate/nitrite antiporter
  narG (Shal_0177): Respiratory nitrate reductase, alpha chain (EC 1.7.99.4)
  narH (Shal_0178): Respiratory nitrate reductase, beta chain (EC 1.7.99.4)
  narJ (Shal_0179): Respiratory nitrate reductase, delta chain (EC 1.7.99.4)
  narI (Shal_0180): Respiratory nitrate reductase, gamma chain (EC 1.7.99.4)
Operon SO4504-SO4505-SO4506-SO4507-fdhX-fdhA1-fdhB1-fdhC1
  Site: TTGATCTAGTTCAA at -120 (score 5)
  SO4504 (Shal_0100): Conserved hypothetical protein
  SO4505 (Shal_0101): Predicted formate dehydrogenase associated protein
  SO4506 (Shal_0102): Predicted iron-sulfur cluster-binding protein
  SO4507 (Shal_0103): Predicted formate dehydrogenase-specific chaperone
  fdhX (Shal_0104): Formate dehydrogenase subunit or accessory protein
  fdhA1 (Shal_0105): Formate dehydrogenase, major subunit (EC 1.2.1.2)
  fdhB1 (Shal_0106): Formate dehydrogenase, iron-sulfur subunit (EC 1.2.1.2)
  fdhC1 (Shal_0107): Formate dehydrogenase, gamma subunit
Operon frdC2-frdC1-frdA-frdB
  Site: GTGATCTACGTCTA at -134 (score 3.9)
  frdC2 (Shal_3899): Fumarate reductase, cytochrome b subunit
  frdC1 (Shal_3898): Fumarate reductase, cytochrome b subunit
  frdA (Shal_3897): Fumarate reductase, flavoprotein subunit
  frdB (Shal_3896): Fumarate reductase, iron-sulfur protein (EC 1.3.99.1)
Operon fdhX2-fdhA2-fdhB2-fdhC2
  Site: CTAATTTAGATCAA at -199 (score 3.9)
  fdhX2 (Shal_0108): Formate dehydrogenase, subunit or accessory protein
  fdhA2 (Shal_0109): Formate dehydrogenase, major subunit (EC 1.2.1.2)
  fdhB2 (Shal_0110): Formate dehydrogenase, iron-sulfur subunit (EC 1.2.1.2)
  fdhC2 (Shal_0111): Formate dehydrogenase, gamma subunit (EC 1.2.1.2)
Operon fdhX2-fdhA2-fdhB2-fdhC2
  Site: CAGATTTGGATCAA at -199 (score 3.9)
  fdhX2 (Shal_0112): Formate dehydrogenase, subunit or accessory protein
  fdhA2 (Shal_0113): Formate dehydrogenase, major subunit (EC 1.2.1.2)
  fdhB2 (Shal_0114): Formate dehydrogenase, iron-sulfur subunit (EC 1.2.1.2)
  fdhC2 (Shal_0115): Formate dehydrogenase, gamma subunit (EC 1.2.1.2)
Operon nrfA
  Site: TTGATCTACCGCAA at -125 (score 4.6)
  nrfA (Shal_0886): Nitrite reductase, cytochrome c(552) (EC 1.7.2.2)
Operon narQ-narP
  Site: TTGCGGTAGATCAA at -130 (score 4.6)
  narQ (Shal_0885): Nitrate/nitrite sensor protein NarQ (EC 2.7.3.-)
  narP (Shal_0884): Nitrate/nitrite response regulator protein NarP, LuxR family
Operon cyaB
  Site: TTGACTTAGATCAC at -95 (score 4)
  cyaB (Shal_1065): Adenylate cyclase (EC 4.6.1.1)
Operon Shew_2655
  Site: TTGTTTTAGATCAA at -79 (score 4.5)
  Shew_2655 (Shal_3305): Conserved hypothetical protein
Operon uspE
  Site: TTGATCTAAAACAA at -73 (score 4.6)
  uspE (Shal_2206): Universal stress protein E
Operon bfr2-bfr1
  Site: TTGATATAGATCAA at -33 (score 5.2)
  bfr2 (Shal_3179): Bacterioferritin
  bfr1 (Shal_3178): Bacterioferritin
Operon gltP
  Site: GTGATACAGATCAT at -107 (score 4.3)
  gltP (Shal_0827): Sodium/glutamate symport protein
Operon ompW
  Site: TTGATTCAGGTCAA at -107 (score 4.4)
  ompW (Shal_2887): Outer membrane protein W precursor
Operon cydD-cydC
  Site: TTGATCTAGCTCAA at -229 (score 5.3)
  cydD (Shal_3589): Transport ATP-binding protein CydD
  cydC (Shal_3588): Transport ATP-binding protein CydC
Operon narX-narL
  Site: TTGACCTAGATCAT at -209 (score 4.8)
  narX (Shal_0175): Nitrate/nitrite sensor protein NarX (EC 2.7.3.-)
  narL (Shal_0174): Nitrate/nitrite response regulator protein NarL, LuxR family
Operon lldP-dld
  Site: TTGATCTGGATCAC at -214 (score 4.9)
  lldP (Shal_3083): L-lactate permease
  dld (Shal_3084): Predicted lactate dehydrogenase, Fe-S protein, FAD/FMN-containing
Operon pykA
  Site: TTGAGTTAGATCAT at -95 (score 4.7)
  pykA (Shal_1947): Pyruvate kinase (EC 2.7.1.40)
Operon nrfX-nrfB-nrfC-nrfD
  Site: TTGATTTGTATCAA at -96 (score 4.7)
  nrfX (Shal_0300): Nitrite reductase, predicted component
  nrfB (Shal_0301): Nitrite reductase, subunit B
  nrfC (Shal_0302): Nitrite reductase, 4Fe-4S ferredoxin subunit
  nrfD (Shal_0303): Nitrite reductase, cytochrome c subunit
Operon napD-napA-napG-napH-napB
  Sites: TTAATGTAGCGCAA at -241 (score 4); TTGATCTCGGTCTA at -146 (score 4.1)
  napD (Shal_0716): Periplasmic nitrate reductase component NapD
  napA (Shal_0715): Periplasmic nitrate reductase precursor (EC 1.7.99.4)
  napG (Shal_0714): Periplasmic nitrate reductase, ferredoxin-type protein NapG
  napH (Shal_0713): Polyferredoxin NapH (periplasmic nitrate reductase)
  napB (Shal_0712): Nitrate reductase cytochrome c550-type subunit
Operon coxB-coxA-coxZ-coxC
  Site: GTGATCTTGATCAA at -372 (score 4.9)
  coxB (Shal_0258): Cytochrome c oxidase, polypeptide II (EC 1.9.3.1)
  coxA (Shal_0257): Cytochrome c oxidase, polypeptide I (EC 1.9.3.1)
  coxZ (Shal_0256): Cytochrome c oxidase biogenesis protein, predicted copper delivery
  coxC (Shal_0255): Cytochrome c oxidase, polypeptide III (EC 1.9.3.1)
Operon fdhD-SO4502
  Site: TTGAACTAGATCAA at -177 (score 5.2)
  fdhD (Shal_0099): Formate dehydrogenase chain D (EC 1.2.1.2)
  SO4502 (Shal_0098): Conserved hupothetical protein
Operon acnB
  Site: ATAATTTAGATCAA at -243 (score 4.3)
  acnB (Shal_0482): Aconitate hydratase 2 (EC 4.2.1.3) / 2-methylisocitrate dehydratase (EC 4.2.1.99)
Operon hyaA-hyaB-hyaC-hyaD-hyaE-hyaF
  Sites: GTGATCTCCATCAC at -208 (score 3.8); ATGATCTAGCTCAA at -148 (score 5.2); TTGACGCATATCAA at -87 (score 3.9)
  hyaA (Shal_2261): Ni/Fe-hydrogenase, small chain precursor (EC 1.12.5.1)
  hyaB (Shal_2262): Ni/Fe-hydrogenase, large chain (EC 1.12.5.1)
  hyaC (Shal_2263): Ni/Fe hydrogenase, cytochrome b subunit (EC 1.12.5.1)
  hyaD (Shal_2264): Ni/Fe hydrogenase, maturation protease (EC 1.12.5.1)
  hyaE (Shal_2265): Ni/Fe hydrogenase, predicted component (EC 1.12.5.1)
  hyaF (Shal_2266): Ni/Fe hydrogenase, metallocenter assembly protein (EC 1.12.5.1)
Operon Spea_3602-Spea_3601-Shal_3689
  Site: ATGAGCTAGCGCAA at -80 (score 4.5)
  Spea_3602 (Shal_3691): Predicted sensor histidine kinase, two-component system
  Spea_3601 (Shal_3690): Predicted response regulator, two-component system
  Shal_3689: Doubled CXXCH motif protein
Operon Sama_1615
  Site: TTGATGTTAACCAA at -157 (score 4.1)
  Sama_1615 (Shal_1843): Predicted exported protein
Operon aceB
  Site: TTGTTGTAAATCAA at -202 (score 4.3)
  aceB (Shal_1352): Malate synthase (EC 2.3.3.9)
Operon sucA-sucB-sucC-sucD
  Site: TTGATATAGCTCTA at -183 (score 4.4)
  sucA (Shal_2489): 2-oxoglutarate dehydrogenase E1 component (EC 1.2.4.2)
  sucB (Shal_2488): 2-oxoglutarate dehydrogenase, E2 component (EC 1.2.4.2)
  sucC (Shal_2487): Succinyl-CoA ligase, ADP-forming, beta chain (EC 6.2.1.5)
  sucD (Shal_2486): Succinyl-CoA ligase, alpha chain (EC 6.2.1.5)
Operon nrdD-nrdG
  Site: ATGATCTGGATCAA at -123 (score 5.4)
  nrdD (Shal_2692): Ribonucleotide reductase of class III (anaerobic), large subunit (EC 1.17.4.2)
  nrdG (Shal_2691): Ribonucleotide reductase of class III (anaerobic), activating protein (EC 1.97.1.4)
Operon feoA-feoB
  Sites: GTGATCTGTGTCAA at -275 (score 4.1); TTGATCTAGGTAAA at -92 (score 4.3)
  feoA (Shal_2777): Ferrous iron transport protein A
  feoB (Shal_2776): Ferrous iron transport protein B
Operon SO0579
  Site: TTGATGTGTATCAA at -123 (score 4.8)
  SO0579 (Shal_0673): Predicted serine/threonine protein kinase
